8-(N,N-diethylamino)octyl-3,4,5-trimethoxybenzoate
Danio rerio, Comparative Toxicogenomics Database, MeSH C006014

Effects on cell and tissue processes:
- 8-(N,N-diethylamino)octyl-3,4,5-trimethoxybenzoate affects regulation of heart rate, in Embryo, Nonmammalian (PMID 27191126)
- [8-(N,N-diethylamino)octyl-3,4,5-trimethoxybenzoate co-treated with Verapamil] affects regulation of heart rate, in Embryo, Nonmammalian (PMID 27191126)
- 8-(N,N-diethylamino)octyl-3,4,5-trimethoxybenzoate promotes the reaction [Ketamine affects regulation of heart rate], in Embryo, Nonmammalian (PMID 27191126)
- Acetylcarnitine inhibits the reaction [[8-(N,N-diethylamino)octyl-3,4,5-trimethoxybenzoate co-treated with Verapamil] affects regulation of heart rate], in Embryo, Nonmammalian (PMID 27191126)
- Acetylcarnitine inhibits the reaction [[8-(N,N-diethylamino)octyl-3,4,5-trimethoxybenzoate co-treated with Verapamil co-treated with Ketamine] affects regulation of heart rate], in Embryo, Nonmammalian (PMID 27191126)
- Acetylcarnitine inhibits the reaction [8-(N,N-diethylamino)octyl-3,4,5-trimethoxybenzoate promotes the reaction [Ketamine affects regulation of heart rate]], in Embryo, Nonmammalian (PMID 27191126)
